A biochemical reaction

## Equation
Carbon disulfide + 2 H2O <=> CO2 + 2 Hydrogen sulfide

## Compounds
- H2O (C00001, H2O)
- CO2 (C00011, CO2)
- Hydrogen sulfide (C00283, H2S)
- Carbon disulfide (C19033, CS2)

## Substrate-product pairs
- Hydrogen sulfide / Carbon disulfide (RC03191)

The reaction described above: carbon-disulfide hydrogen-sulfide-lyase (decarboxylating)
KEGG reaction R10538

## Enzymes
- 4.4.1.28 L-cysteine desulfidase (EC 3.13.1.5)

## Orthologs
- carbon disulfide hydrolase (csh, K20499)

## Comment
- two-step reaction (see R10534+R10535)

## Cross-references
- RHEA: 38146
